Murein Biosynthesis in Escherichia coli IHE3034
Subsystem of iECOK1_1307, a genome-scale metabolic model of Escherichia coli IHE3034. It holds 15 reactions and 10 genes.

1. Murein polymerizing transglycosylase (MPTG)
   2 Undecaprenyl-diphospho-N-acetylmuramoyl-(N-acetylglucosamine)-L-ala-D-glu-meso-2,6-diaminopimeloyl-D-ala-D-ala [cytosol] => 2 H+ [cytosol] + Two linked disacharide pentapeptide murein units (uncrosslinked, middle of chain) [periplasm] + 2 Undecaprenyl diphosphate [cytosol]
   Genes: (mrcA and mviN) or (mrcB and mviN) or (mviN and pbpC)
   MetaNetX MNXR143249

2. Murein crosslinking transpeptidase 1A:(A2pm->D-ala) (periplasm) (MCTP1App)
   Two linked disacharide pentapeptide murein units (uncrosslinked, middle of chain) => D-Alanine + Two disacharide linked murein units, pentapeptide crosslinked tetrapeptide (A2pm->D-ala) (middle of chain)  (periplasm)
   Genes: ftsI or mrdA or mrcB or mrcA
   MetaNetX MNXR101426

3. Murein D,D-carboxypeptidase (murein5px4p) (periplasm) (MDDCP1pp), EC 3.4.16.4
   H2O + Two disacharide linked murein units, pentapeptide crosslinked tetrapeptide (A2pm->D-ala) (middle of chain) => D-Alanine + Two disacharide linked murein units, tetrapeptide corsslinked tetrapeptide (A2pm->D-ala) (middle of chain)  (periplasm)
   Genes: dacA or dacB or dacC or dacD
   MetaNetX MNXR143206

4. Murein L,D-carboxypeptidase (murein5px4p) (periplasm) (MLDCP1App), EC 3.4.17.13
   H2O + Two disacharide linked murein units, pentapeptide crosslinked tetrapeptide (A2pm->D-ala) (middle of chain) => D-Alanyl-D-alanine + Two disacharide linked murein units, tripeptide crosslinked tetrapeptide (A2pm->D-ala) (middle of chain)  (periplasm)
   MetaNetX MNXR143237

5. Murein crosslinking transpeptidase 1B:(A2pm->A2pm) (periplasm) (MCTP1Bpp)
   Two linked disacharide pentapeptide murein units (uncrosslinked, middle of chain) => D-Alanyl-D-alanine + Two disacharide linked murein units, pentapeptide corsslinked tripeptide (A2pm->A2pm) (middle of chain)  (periplasm)
   Genes: mrcB or mrcA
   MetaNetX MNXR143204

6. Murein L,D-carboxypeptidase (murein5px3p) (periplasm) (MLDCP3App), EC 3.4.17.13
   H2O + Two disacharide linked murein units, pentapeptide corsslinked tripeptide (A2pm->A2pm) (middle of chain) => D-Alanyl-D-alanine + Two disacharide linked murein units, tripeptide crosslinked tripeptide (A2pm->A2pm) (middle of chain)  (periplasm)
   MetaNetX MNXR143241

7. Murein D,D-carboxypeptidase (murein5p5p) (periplasm) (MDDCP3pp), EC 3.4.16.4
   H2O + Two linked disacharide pentapeptide murein units (uncrosslinked, middle of chain) => D-Alanine + Two linked disacharide pentapeptide and tetrapeptide murein units (uncrosslinked, middle of chain)  (periplasm)
   Genes: dacA or dacB or dacC or dacD
   MetaNetX MNXR101431

8. Murein D,D-carboxypeptidase (murein5p4p) (periplasm) (MDDCP4pp), EC 3.4.16.4
   H2O + Two linked disacharide pentapeptide and tetrapeptide murein units (uncrosslinked, middle of chain) => D-Alanine + Two linked disacharide tetrapeptide murein units (uncrosslinked, middle of chain)  (periplasm)
   Genes: dacA or dacB or dacC or dacD
   MetaNetX MNXR143208

9. Murein L,D-carboxypeptidase (murein4p4p) (periplasm) (MLDCP1Bpp), EC 3.4.17.13
   H2O + Two linked disacharide tetrapeptide murein units (uncrosslinked, middle of chain) => D-Alanine + Two linked disacharide tetrapeptide and tripeptide murein units (uncrosslinked, middle of chain)  (periplasm)
   MetaNetX MNXR143238

10. Murein L,D-carboxypeptidase (murein4p3p) (periplasm) (MLDCP2Bpp), EC 3.4.17.13
   H2O + Two linked disacharide tetrapeptide and tripeptide murein units (uncrosslinked, middle of chain) => D-Alanine + Two linked disacharide tripeptide murein units (uncrosslinked, middle of chain)  (periplasm)
   MetaNetX MNXR143240

11. Murein L,D-carboxypeptidase (murein5p5p) (periplasm) (MLDCP2App), EC 3.4.17.13
   H2O + Two linked disacharide pentapeptide murein units (uncrosslinked, middle of chain) => D-Alanyl-D-alanine + Two linked disacharide pentapeptide and tripeptide murein units (uncrosslinked, middle of chain)  (periplasm)
   MetaNetX MNXR143239

12. Murein D,D-carboxypeptidase (murein5p3p) (periplasm) (MDDCP5pp), EC 3.4.16.4
   H2O + Two linked disacharide pentapeptide and tripeptide murein units (uncrosslinked, middle of chain) => D-Alanine + Two linked disacharide tetrapeptide and tripeptide murein units (uncrosslinked, middle of chain)  (periplasm)
   Genes: dacA or dacB or dacC or dacD
   MetaNetX MNXR143209

13. Murein polymerizing transglycosylase 2 (three linked units) (MPTG2)
   Two linked disacharide pentapeptide murein units (uncrosslinked, middle of chain) [periplasm] + Undecaprenyl-diphospho-N-acetylmuramoyl-(N-acetylglucosamine)-L-ala-D-glu-meso-2,6-diaminopimeloyl-D-ala-D-ala [cytosol] => H+ [cytosol] + Three linked disacharide pentapeptide murein units (uncrosslinked, middle of chain) [periplasm] + Undecaprenyl diphosphate [cytosol]
   Genes: (mrcA and mviN) or (mrcB and mviN) or (mviN and pbpC)
   MetaNetX MNXR143250

14. Murein crosslinking transpeptidase 1A:(A2pm->D-ala) (periplasm) (MCTP2App)
   Three linked disacharide pentapeptide murein units (uncrosslinked, middle of chain) => 2 D-Alanine + Three disacharide linked murein units (pentapeptide crosslinked tetrapeptide (A2pm->D-ala) tetrapeptide corsslinked tetrapeptide (A2pm->D-ala)) (middle of chain)  (periplasm)
   Genes: ftsI or mrdA or mrcA or mrcB
   MetaNetX MNXR143205

15. Murein D,D-carboxypeptidase (murein5px4px4p) (periplasm) (MDDCP2pp), EC 3.4.16.4
   H2O + Three disacharide linked murein units (pentapeptide crosslinked tetrapeptide (A2pm->D-ala) tetrapeptide corsslinked tetrapeptide (A2pm->D-ala)) (middle of chain) => D-Alanine + Three disacharide linked murein units (tetrapeptide crosslinked tetrapeptide (A2pm->D-ala) & tetrapeptide corsslinked tetrapeptide (A2pm->D-ala)) (middle of chain)  (periplasm)
   Genes: dacA or dacB or dacC or dacD
   MetaNetX MNXR143207